CPD-19473 (cpd36188) in ModelSEED biochemistry

formula C4H9NO2RS, charge 0; SMILES CS*CCC[N+](=O)[O-]

Synonyms: a 1-(methylsulfanyl)-n-aci-nitroalkane; a 1-(methylthio)-n-aci-nitroalkane; an n-(methylsulfanyl)alkan-1-ylideneazinate

MetaCyc CPD-19473

Formed in:
- O2 + Reduced flavin + CPD-19472 <=> H2O + H+ + Flavin + CPD-19473 (rxn43477)
Consumed in:
- GSH + CPD-19473 <=> H2O + CPD-19474 (rxn46382)